Type: protein
Organism: Homo sapiens

Curated causal relations that act on it:
1. TBKBP1 (TANK-binding kinase 1-binding protein 1) up-regulates the activity of [this protein] by relocalization.
  Evidence (PMID 31792381; Homo sapiens): TBKBP1 recruits TBK1 to protein kinase C-theta (PKCθ) through a scaffold protein, [this protein]. This enables PKCθ to phosphorylate TBK1 at Ser 716, a crucial step for TBK1 activation

Regulated entity: CARD10
Identifier: Q9BWT7
Protein name: Caspase recruitment domain-containing protein 10